Reaction: 1,2-Diacyl-sn-glycerol(16:1(9Z)/14:0) (MNXM1091519) + Phosphatidylcholine(20:5(5Z,8Z,11Z,14Z,17Z)/18:3(6Z,9Z,12Z)) (MNXM1093801) = 1-20:5(5Z,8Z,11Z,14Z,17Z)-2-lysophosphatidylcholine (MNXM1091654) + Triacylglycerol (16:1(9Z)/14:0/18:3(6Z,9Z,12Z)) (MNXM1094189)
Not balanced or not checked.
Compounds:
- 1,2-Diacyl-sn-glycerol(16:1(9Z)/14:0) (MNXM1091519; biggM:12dgr1619Z140)
- Phosphatidylcholine(20:5(5Z,8Z,11Z,14Z,17Z)/18:3(6Z,9Z,12Z)) (MNXM1093801; biggM:pc205n3183n6)
- 1-20:5(5Z,8Z,11Z,14Z,17Z)-2-lysophosphatidylcholine (MNXM1091654; biggM:1agpc205)
- Triacylglycerol (16:1(9Z)/14:0/18:3(6Z,9Z,12Z)) (MNXM1094189; biggM:tag1619Z140183n6)

The same reaction in each source database:
- BiGG: 1-20:5(5Z,8Z,11Z,14Z,17Z)-2-lysophosphatidylcholine + Triacylglycerol (16:1(9Z)/14:0/18:3(6Z,9Z,12Z)) = 1,2-Diacyl-sn-glycerol(16:1(9Z)/14:0) + Phosphatidylcholine(20:5(5Z,8Z,11Z,14Z,17Z)/18:3(6Z,9Z,12Z))

Names: Phospholipid: diacylglycerol acyltransferase (16:1(9Z)/14:0/18:3(6Z,9Z,12Z))

Source identifiers: BiGG PLDAGAT_HDE_MYRS_GLNA_PC_7_c
MetaNetX MNXR161410
